An enzyme

Name of this enzyme: Transferred to 1.7.1.5
EC 1.6.6.6
Class: Oxidoreductases > Acting on NADH or NADPH > With a nitrogenous group as acceptor

[Comment]
- Transferred entry: hyponitrite reductase. Now EC 1.7.1.5, hyponitrite reductase

[History]
- EC 1.6.6.6 created 1961, deleted 2002
